Curated chemical-gene interactions, Comparative Toxicogenomics Database
Organism: Canis lupus familiaris

Interactions in context:
- CYP2B6 protein results in increased hydroxylation of the compound (PMID 12637241)

Compound: Mephenytoin (MeSH D008617)
